TMEM50A (Homo sapiens): relations recorded in Comparative Toxicogenomics Database
This database curates links between chemicals and genes. Its gene-to-gene pairs are inferred by rule, often only because both genes are linked to the same chemical, so the cited papers may not show a direct effect.

TMEM50A has its expression controlled by INS [PMID 28628672].
TMEM50A is affected by 17beta-hydroxy-17-methylestra-4,9,11-trien-3-one [PMID 16751804]; 3-isobutyl-1-methyl-7H-xanthine [PMID 28628672]; CGP 52608 [PMID 28238834]; Lactic Acid [PMID 30851411]; all-trans-retinoic acid [PMID 23724009]; atrazine [PMID 22378314]; bisphenol F [PMID 28628672]; colforsin daropate hydrochloride [PMID 16751804]; dexamethasone [PMID 28628672]; doxorubicin [PMID 29803840]; indometacin [PMID 28628672]; lead(0) [PMID 37386098]; methylmercury chloride [PMID 28001369]; methylparaben [PMID 31745603]; paracetamol [PMID 22230336]; sodium arsenite [PMID 28589171]; temozolomide [PMID 31758290]; urethane [PMID 28818685]; valproic acid [PMID 15901671, 23179753].
TMEM50A is in a complex with RORA.